Reaction: UDP-N-acetyl-D-glucosamine + Protein <-> UDP + 4-N-(N-Acetyl-D-glucosaminyl)-protein (SABIO-RK)
MetaNetX Reaction: MNXR151533

Homo sapiens: protein O-GlcNAc transferase (EC 2.4.1.255), OGT (O15294). Source: Mutational analysis of the catalytic domain of O-linked N-acetylglucosaminyl transferase (PMID 16105839).
  Protein + UDP-N-acetyl-D-glucosamine => UDP + 4-N-(N-Acetyl-D-glucosaminyl)-protein; recombinant; pH 7.5, 37 °C; Km(UDP-N-acetyl-D-glucosamine) 0.0008 M, concentration(UDP-N-acetyl-D-glucosamine) 1.5e-06 to 1.2e-05 M, concentration(Protein) 0.025 mg/ml, Vmax 2.083e-06 mol s^-1 g^-1
  UDP-N-acetyl-D-glucosamine + Protein => 4-N-(N-Acetyl-D-glucosaminyl)-protein + UDP
  Protein + UDP-N-acetyl-D-glucosamine => UDP + 4-N-(N-Acetyl-D-glucosaminyl)-protein
  UDP-N-acetyl-D-glucosamine + Protein => UDP + 4-N-(N-Acetyl-D-glucosaminyl)-protein